Left side:
- putrescine [1,4-butanediammonium]: CHEBI:326268; formula C4H14N2, charge 2; SMILES [NH3+]CCCC[NH3+]
- acetyl-CoA [acetyl-CoA(4−)]: CHEBI:57288; formula C23H34N7O17P3S, charge -4; SMILES CC(=O)SCCNC(=O)CCNC(=O)[C@H](O)C(C)(C)COP(=O)([O-])OP(=O)([O-])OC[C@H]1O[C@@H](n2cnc3c(N)ncnc32)[C@H](O)[C@@H]1OP(=O)([O-])[O-]
Right side:
- N-acetylputrescine [N-acetylputrescinium]: CHEBI:58263; formula C6H15N2O, charge 1; SMILES CC(=O)NCCCC[NH3+]
- CoA [coenzyme A(4−)]: CHEBI:57287; formula C21H32N7O16P3S, charge -4; SMILES CC(C)(COP(=O)([O-])OP(=O)([O-])OC[C@H]1O[C@@H](n2cnc3c(N)ncnc32)[C@H](O)[C@@H]1OP(=O)([O-])[O-])[C@@H](O)C(=O)NCCC(=O)NCCS
- H(+) [hydron]: CHEBI:15378; formula H, charge 1; SMILES [H+]
Reaction SMILES (left to right): [NH3+]CCCC[NH3+].CC(=O)SCCNC(=O)CCNC(=O)[C@H](O)C(C)(C)COP(=O)([O-])OP(=O)([O-])OC[C@H]1O[C@@H](N2C=NC3=C2N=CN=C3N)[C@H](O)[C@@H]1OP(=O)([O-])[O-]>>CC(=O)NCCCC[NH3+].CC(C)(COP(=O)([O-])OP(=O)([O-])OC[C@H]1O[C@@H](N2C=NC3=C2N=CN=C3N)[C@H](O)[C@@H]1OP(=O)([O-])[O-])[C@@H](O)C(=O)NCCC(=O)NCCS.[H+]
Status: approved, chemically balanced.

Enzymes curated in Swiss-Prot (1 proteins, 1 organisms):
- Paramecium bursaria Chlorella virus 1 (PBCV-1): A654L, Viral polyamine acetyltransferase (O41136; physiological direction left-to-right; experimental; PMID:22277659)

Literature: PMID:4841346, PMID:2320051

These participants make up RHEA:25181: putrescine + acetyl-CoA = N-acetylputrescine + CoA + H(+)
Gene Ontology function: GO:0004145 diamine N-acetyltransferase activity
Cross-references: MetaCyc RXN-0; KEGG R01154
Specific form of: an alkane-alpha,omega-diamine + acetyl-CoA = an N-acetylalkane-alpha,omega-diamine + CoA + H(+) (RHEA:11116)
